NOL9: pathway-derived functional interactions
Reactome functional interaction network. Organism: Homo sapiens.

NOL9 acts on [activation, same complex, shared input] PELP1, SENP3, TEX10, WDR18.
NOL9 is acted on by [activation] C1D, DIS3, ERI1, EXOSC10, ISG20L2, MPHOSPH6, MTREX.
NOL9 is functionally linked, without direction, to [same complex, shared input] BOP1, LAS1L, PES1, WDR12.
NOL9 is functionally linked, without direction, to [same reaction] DDX21, EBNA1BP2, GNL3.